Pathway: peptidoglycan recycling
Organism: Roseobacter denitrificans (strain ATCC 33942 / OCh 114) (Erythrobacter sp. (strain OCh 114)) (Roseobacter denitrificans)

Class: Cell wall biogenesis

Member: Anhydro-N-acetylmuramic acid kinase, gene anmK (RD1_3145), UniProt Q164E0, EC 2.7.1.170
  1,6-anhydro-N-acetyl-beta-muramate + ATP + H2O = N-acetyl-D-muramate 6-phosphate + ADP + H(+) [RHEA:24952]
  Evidence for the pathway: by sequence model
